Caption: The Th2-Mediated Allergic Cascade in Allergic Rhinitis. This diagram shows the classic allergic cascade initiated by allergens like pollen. A dendritic cell (DC) presents the allergen to a T cell (TC), inducing its differentiation into a Th2 cell. The Th2 cell then orchestrates two main pathways. First, it releases IL-4 and IL-13, which cause B cells (BC) to become plasma cells (PC) that produce IgE. IgE sensitizes mast cells (MC), and subsequent allergen exposure triggers their degranulation, releasing histamine and causing symptoms like rhinorrhea. Second, the Th2 cell secretes IL-5, which activates eosinophils (EOS). These eosinophils infiltrate nasal tissue and release toxic granules, leading to tissue damage
Paper: The Immunogenetic Landscape of Allergic Rhinitis: from Cellular Effectors to Gene Regulation and Targeted Therapies. Xu Zhang, et al. Int J Biol Sci. 2026;22(3). PMC12837821, F2
Pathway figure: Th2-Mediated Allergic Cascade in Allergic Rhinitis
